Candidate Homo sapiens genes, from OCR of the figure and alias matching: CDH3, CLDN4, LAMB1, KRT17, KRT8, KRT19, S100A3, SCGB2A2, EPCAM, KRT7, IGFBP4, ERBB2, SFRP1, PTCH1, PTCH2, SMO, GEMIN2, FGFR4, PDGFRB, CCND1, GRB7, ESR1, HSPB7, HSPB8, GLI2, FOXA1, MAPT, GLI3, SNAI1, GSC, SNAI2, PITX2, TWIST1

Caption: Genes represented in the 38-gene DTC panel and their biological pathway associations. Transcripts detected in the twenty-patient pilot cohort are highlighted in bold underline and those associated with early metastatic recurrence are denoted by asterisks.
Paper: Detection of disseminated tumor cells in the bone marrow of breast cancer patients using multiplex gene expression measurements identifies new therapeutic targets in patients at high risk for the development of metastatic disease. Chidananda M. Siddappa, et al. Breast Cancer Res Treat. ;137(1):45-56. PMC4920139, F1
Pathway figure: Genes represented in the 38-gene DTC panel and their biological pathway associations
